Pathway figure: Hedgehog signaling pathway
Paper: Molecular Signaling in Tumorigenesis of Gastric Cancer. Fatemeh Molaei, et al. Iran Biomed J. 2018 Jul;22(4):217-230. PMC5949124, F1

Caption: Hh pathway in Hh signaling. In the absence of ligands Ptch inhibits SMO and then inactivates the signaling pathway (a). (b) In the presence of ligands, ligands bind to the Ptch, and the activation of SMO and signaling pathway occurs (b).
